MNXR165055: aryldialkylphosphatase

Reaction: ethanol + H(+) + dipropylsulfanylphosphinate = ethoprophos + H2O
Mass and charge balanced.
Compounds:
- ethanol (MNXM1108092; chebi:16236), C2H6O, charge 0, SMILES CCO
- H(+) (MNXM1; mnx:PROTON), H, charge 1, SMILES [H+]
- dipropylsulfanylphosphinate (MNXM819486; metacycM:CPD-22351), C6H14O2PS2, charge -1, SMILES CCCSP(=O)([O-])SCCC
- ethoprophos (MNXM724646; chebi:38665), C8H19O2PS2, charge 0, SMILES CCCSP(=O)(OCC)SCCC
- H2O (WATER; mnx:WATER), H2O, charge 0, SMILES [H]O[H]
EC numbers: 3.1.8.1 (aryldialkylphosphatase)

The same reaction in each source database:
- MetaCyc RXN-20734: ethoprophos + H2O => dipropylsulfanylphosphinate + ethanol + H+
